A KEGG ortholog group

Functional classification
  KEGG Orthology (KO) > Brite Hierarchies > Protein families: signaling and cellular processes > Transporters
  Transporters > ABC transporters, prokaryotic type > Metallic cation, iron-siderophore and vitamin B12 transporters > Manganese/iron transporter

The ortholog described above: manganese/iron transport system substrate-binding protein
KEGG ortholog K09818
Symbol: ABC.MN.S

Cross-references
  COG: COG0803
  TC: 3.A.1.15
